Phenolic acid (caffeic acid and rosmarinic acid) and flavonoid (apigenin and luteolin) metabolic pathway of perilla according to maturation stage
Influence of Secondary Metabolites According to Maturation of Perilla (Perilla frutescens) on Respiratory Protective Effect in Fine Particulate Matter (PM2.5)-Induced Human Nasal Cell. Min-Young Kim, et al. Int J Mol Sci. 2024 Nov;25(22). PMC11594022, F3

Phenolic acid (caffeic acid and rosmarinic acid) and flavonoid (apigenin and luteolin) metabolic pathway of perilla according to maturation stage. Values are the mean ± SD of 3 replicates. Different small letters in the same items indicate a significant difference (p < 0.05) among different growth periods. *** p < 0.001 represent significant differences between perilla seed and perilla flower

Text mining of the figure suggests these Homo sapiens genes: LYST, PAM, LRIT1, SHCBP1, HPPD, HPD, KRAS, HRAS, NRAS
